Relations of Homo sapiens GFM1 in Comparative Toxicogenomics Database, through Pathway Commons
Gene-to-gene relations here were derived automatically, often by joining two papers through a shared chemical. They need not mean that one gene acts on the other.

GFM1 has its expression controlled by FGF2 [PMID 37664457].
GFM1 has its state changed by AQP7 [PMID 11972053, 32406909]; AQP9 [PMID 11972053, 19341753, 32406909]; AS3MT [PMID 28537708, 32406909]; CTSL [PMID 23968587, 32406909]; GSTO1 [PMID 16930657, 32406909]; PNP [PMID 12928150, 19248796, 32406909]; SLCO1B1 [PMID 16479312, 32406909].
GFM1 is affected by (-)-demecolcine [PMID 23649840]; 17beta-hydroxy-17-methylestra-4,9,11-trien-3-one [PMID 17152098]; 4,4'-sulfonyldiphenol [PMID 31601247]; Bisphenol B [PMID 34186270]; Vincristine [PMID 23649840]; acrolein [PMID 32699268]; all-trans-retinoic acid [PMID 33167477]; alpha-pinene [PMID 32699268]; aristolochic acid A [PMID 33212167]; arsenite(3-) [PMID 32406909]; atrazine [PMID 22378314]; benzo[a]pyrene [PMID 27901495]; bisphenol A [PMID 34186270, 37567409]; cadmium dichloride [PMID 26220685]; caffeine [PMID 35688186]; folic acid [PMID 21867686]; ivermectin [PMID 32959892]; methyl methanesulfonate [PMID 23649840]; ozone [PMID 32699268, 35430440]; paracetamol [PMID 21420995]; quercetin [PMID 21632981]; ribonucleotide; tebuconazole [PMID 30458266]; testosterone [PMID 33359661]; thapsigargin [PMID 22378314].
GFM1 is affected by thimerosal [PMID 27188386]; valproic acid [PMID 23179753, 29154799]; volatile organic compound [PMID 32699268].
GFM1 is in a complex with G3BP1.